CD48: pathway-derived functional interactions
Reactome functional interaction network. Organism: Homo sapiens.

CD48 is functionally linked, without direction, to [same complex, shared input] CD244.